LENG8 (Homo sapiens): relations recorded in Comparative Toxicogenomics Database

LENG8 is affected by (-)-epigallocatechin 3-gallate [PMID 22079256]; Arsenic [PMID 25304211]; Delta(9)-tetrahydrocannabinol [PMID 29691375]; FR900359 [PMID 37730182]; Lactic Acid [PMID 30851411]; N(alpha)-methyl-L-tryptophan [PMID 31054353]; Vincristine [PMID 23649840]; Zinc deficiency [PMID 18593933]; acrolein [PMID 32699268, 32845096]; acrylamide [PMID 32763439]; aflatoxin B1 [PMID 30157460]; alpha-pinene [PMID 32699268]; atrazine [PMID 22378314]; benzo[a]pyrene [PMID 20106945, 21632981, 27901495, 30157460]; benzo[a]pyrene diol epoxide I [PMID 20382639]; benzo[e]pyrene [PMID 30157460]; bisphenol A [PMID 30816183, 32145629, 32156529, 35192832, 36232920, 38074096]; cisplatin [PMID 27594783]; cyclosporin A [PMID 20106945]; dicrotophos [PMID 28302478]; doxorubicin [PMID 29803840]; gold molecular entity [PMID 34973136]; methapyrilene [PMID 30157460]; mono(2-ethyl-5-oxohexyl) phthalate [PMID 34478338]; obeticholic acid [PMID 27939613].
LENG8 is affected by ozone [PMID 32699268, 32845096]; polychlorobiphenyl [PMID 21334430]; potassium chromate [PMID 22079256]; quercetin [PMID 21632981]; resorcinol [PMID 22623647]; sodium arsenite [PMID 29301061, 34032870]; sunitinib [PMID 31533062]; urethane [PMID 28818685]; valproic acid [PMID 29154799]; volatile organic compound [PMID 32699268].